Drug Groups (part 9 of 10)
KEGG BRITE hierarchy br08330

Metabolizing enzyme substrate:
    D10827 Sofosbuvir and velpatasvir
    D10600 Dolutegravir, abacavir and lamivudine
    D10753 Atazanavir and cobicistat
    D06670 Maraviroc
    D04859 Maribavir
    DG00675 Cyclophosphamide
      D07760 Cyclophosphamide
      D00287 Cyclophosphamide
    D00343 Ifosfamide
    DG00689 Vinblastine
      D08675 Vinblastine
      D01068 Vinblastine sulfate
    DG00692 Vinorelbine
      D08680 Vinorelbine
      D01935 Vinorelbine tartrate
    DG00694 Docetaxel
      D07866 Docetaxel
      D02165 Docetaxel
    DG00726 Irinotecan
      D08086 Irinotecan
      D01061 Irinotecan hydrochloride
      D10642 Irinotecan sucrosofate
    D06199 Trabectedin
    D04645 Ixabepilone
    DG00710 Imatinib
      D08066 Imatinib
      D01441 Imatinib mesylate
    DG00714 Dasatinib
      D03658 Dasatinib
      D06414 Dasatinib
      D12609 Dasatinib laurylsulfate
    DG00716 Nilotinib
      D08953 Nilotinib
      D06413 Nilotinib hydrochloride hydrate
      D12444 Nilotinib hydrochloride dihydrate
      D12854 Nilotinib laurylsulfate
      D13008 Nilotinib D-tartrate
      D13308 Nilotinib butanedisulfonate
    DG00718 Bosutinib
      D03252 Bosutinib
      D09728 Bosutinib hydrate
    DG03004 Asciminib
      D11403 Asciminib
      D11404 Asciminib hydrochloride
    DG00711 Erlotinib
      D07907 Erlotinib
      D04023 Erlotinib hydrochloride
    DG03205 Lazertinib
      D11980 Lazertinib
      D12245 Lazertinib mesylate
    DG00721 Dabrafenib
      D10064 Dabrafenib
      D10104 Dabrafenib mesylate
    D11053 Encorafenib
    D09731 Crizotinib
    DG01625 Alectinib
      D10542 Alectinib
      D10450 Alectinib hydrochloride
    D10866 Brigatinib
    DG01414 Selumetinib
      D09666 Selumetinib
      D10024 Selumetinib sulfate
    DG02084 Ribociclib
      D10883 Ribociclib
      D10979 Ribociclib succinate
    D06068 Temsirolimus
    D02714 Everolimus
    D00753 Sirolimus
    DG00715 Lapatinib
      D08108 Lapatinib
      D04024 Lapatinib ditosylate
    DG02303 Neratinib
      D08950 Neratinib
      D10898 Neratinib maleate
    DG02968 Fedratinib
      D10630 Fedratinib
      D11296 Fedratinib hydrochloride
    D11768 Pacritinib
    DG01366 Momelotinib
      D10315 Momelotinib
      D10358 Momelotinib dihydrochloride
      D10889 Momelotinib hydrochloride hydrate
    D03218 Axitinib
    DG01375 Tivozanib
      D09683 Tivozanib
      D10190 Tivozanib hydrochloride
    D12050 Pirtobrutinib
    D10927 Erdafitinib
    D11417 Pemigatinib
    DG00712 Sunitinib
      D08552 Sunitinib
      D06402 Sunitinib malate
    D06407 Vandetanib
    DG00720 Regorafenib
      D10138 Regorafenib
      D10137 Regorafenib hydrate
    D05029 Midostaurin
    DG01948 Gilteritinib
      D10709 Gilteritinib
      D10800 Gilteritinib fumarate
    D10926 Entrectinib
    DG02960 Pexidartinib
      D11270 Pexidartinib
      D11271 Pexidartinib hydrochloride
    DG02081 Capmatinib
      D10696 Capmatinib
      D10891 Capmatinib hydrochloride
    DG03087 Tepotinib
      D11717 Tepotinib
      D11073 Tepotinib hydrochloride
    D11713 Selpercatinib
    D11454 Repotrectinib
    D03259 Gemtuzumab ozogamicin
    D10954 Mirvetuximab soravtansine
    DG01403 Panobinostat
      D10319 Panobinostat
      D10019 Panobinostat lactate
    D08870 Belinostat
    D12483 Olutasidenib
    D08914 Eribulin mesylate
    D11222 Selinexor
    D12301 Adagrasib
    DG03016 Nirogacestat
      D10960 Nirogacestat
      D11453 Nirogacestat hydrobromide
    DG00734 Tamoxifen
      D08559 Tamoxifen
      D00966 Tamoxifen citrate
    DG00735 Toremifene
      D08620 Toremifene
      D00967 Toremifene citrate
    D01161 Fulvestrant
    DG03078 Elacestrant
      D11671 Elacestrant
      D11672 Elacestrant hydrochloride
    D10218 Enzalutamide
    D11040 Apalutamide
    D00964 Letrozole
    D00963 Exemestane
    D09701 Abiraterone acetate
    DG02927 Leniolisib
      D11158 Leniolisib
      D11159 Leniolisib phosphate
    D11510 Mavorixafor
    D00184 Cyclosporine
    DG03109 Belumosudil
      D11815 Belumosudil
      D11816 Belumosudil mesylate
    D12285 Remibrutinib
    D09033 Voclosporin
    DG03018 Siponimod
      D11460 Siponimod
      D11072 Siponimod fumarate
    DG02444 Etrasimod
      D10930 Etrasimod
      D10931 Etrasimod arginine
    DG00742 Tofacitinib
      D09970 Tofacitinib
      D09783 Tofacitinib citrate
    DG02829 Upadacitinib
      D10994 Upadacitinib
      D10995 Upadacitinib tartrate
      D11048 Upadacitinib hydrate
    DG03114 Deuruxolitinib
      D11866 Deuruxolitinib
      D11867 Deuruxolitinib phosphate
    D11093 Avacopan
    D00749 Leflunomide
    D08976 Pomalidomide
    D00969 Meloxicam
    D11576 Naproxen and esomeprazole magnesium
    D00570 Colchicine
    D11406 Risdiplam
    D09365 Palovarotene
    D00542 Halothane
    DG00791 Fentanyl
      D00320 Fentanyl
      D01399 Fentanyl citrate
      D10811 Fentanyl hydrochloride
    D03852 Droperidol and fentanyl citrate
    DG01829 Esketamine
      D07283 Esketamine
      D10627 Esketamine hydrochloride
    DG00801 Bupivacaine
      D07552 Bupivacaine
      D01450 Bupivacaine hydrochloride
    DG00806 Ropivacaine
      D08490 Ropivacaine
      D04048 Ropivacaine hydrochloride
    DG00807 Levobupivacaine
      D08116 Levobupivacaine
      D01287 Levobupivacaine hydrochloride
    D02740 Lidocaine and prilocaine
    DG00813 Oxycodone
      D05312 Oxycodone
      D00847 Oxycodone hydrochloride
      D02175 Compound oxycodone
      D03783 Oxycodone terephthalate
      D05462 Oxycodone hydrochloride hydrate
    DG00814 Dihydrocodeine
      D07831 Dihydrocodeine
      D01481 Dihydrocodeine phosphate
      D03825 Dihydrocodeine bitartrate
      D07832 Dihydrocodeine thiocyanate
    D08695 dl-Methylephedrine hydrochloride, dihydrocodeine phosphate, diprophylline, diphenhydramine salicylate, acetaminophen and bromovalerylurea
    DG00820 Buprenorphine
      D07132 Buprenorphine
      D00836 Buprenorphine hydrochloride
    D09999 Tramadol hydrochloride and acetaminophen
    D11573 Oxycodone and ibuprofen
    DG00824 Tramadol
      D08623 Tramadol
      D01355 Tramadol hydrochloride
    D00544 Methoxyflurane
    DG00833 Dihydroergotamine
      D07837 Dihydroergotamine
      D02211 Dihydroergotamine mesylate
      D07838 Dihydroergotamine tartrate
    DG00834 Ergotamine
      D07906 Ergotamine
      D00679 Ergotamine tartrate
    D07585 Isopropylantipyrine, ergotamine tartrate and anhydrous caffeine
    DG00837 Naratriptan
      D08255 Naratriptan
      D00674 Naratriptan hydrochloride
    DG00839 Almotriptan
      D02824 Almotriptan
      D02825 Almotriptan malate
    DG00840 Eletriptan
      D07887 Eletriptan
      D01973 Eletriptan hydrobromide
      D11617 Eletriptan hydrobromide monohydrate
    D10673 Ubrogepant
    DG01845 Rimegepant
      D10662 Rimegepant
      D10663 Rimegepant sulfate
    DG03330 Atogepant
      D11313 Atogepant
      D13026 Atogepant hydrate
    D00539 Ethosuximide
    D00252 Carbamazepine
    D00537 Topiramate
    D05928 Stiripentol
    D07299 Lacosamide
    D10915 Cannabidiol
    D11150 Cenobamate
    D04300 Ganaxolone
    DG00864 Selegiline
      D03731 Selegiline
      D00785 Selegiline hydrochloride
    DG01260 Safinamide
      D10158 Safinamide
      D10191 Safinamide mesylate
    D04641 Istradefylline
    DG00885 Haloperidol
      D00136 Haloperidol
      D01898 Haloperidol decanoate
      D08035 Haloperidol lactate
    DG00890 Bromperidol
      D01101 Bromperidol
      D02626 Bromperidol decanoate
    D04820 Lurasidone hydrochloride
    D00560 Pimozide
    DG00897 Loxapine
      D02340 Loxapine
      D00794 Loxapine succinate
      D08148 Loxapine hydrochloride
    D00283 Clozapine
    DG00899 Quetiapine
      D08456 Quetiapine
      D00458 Quetiapine fumarate
    D00426 Risperidone
    DG00906 Aripiprazole
      D01164 Aripiprazole
      D10355 Aripiprazole cavoxil
      D10364 Aripiprazole lauroxil
      D10516 Aripiprazole hydrate
    D02666 Iloperidone
    DG01305 Cariprazine
      D09997 Cariprazine
      D09876 Cariprazine hydrochloride
    DG03365 Brexpiprazole
      D10309 Brexpiprazole
      D13183 Brexpiprazole fumarate hydrate
    D08969 Pimavanserin tartrate
    D00293 Diazepam
    D01253 Clobazam
    D08283 Nordazepam
    D01293 Ethyl loflazepate
    D01514 Etizolam
    D01316 Mexazolam
    D00387 Triazolam
    DG00920 Midazolam
      D00550 Midazolam
      D00696 Midazolam hydrochloride
      D05028 Midazolam maleate
    D01744 Brotizolam
    D00457 Quazepam
    D01372 Zopiclone
    DG00922 Zolpidem
      D08690 Zolpidem
      D00706 Zolpidem tartrate
    D00530 Zaleplon
    D02624 Eszopiclone
    D09388 Tasimelteon
    D11022 Lemborexant
    DG00928 Imipramine
      D08070 Imipramine
      D00815 Imipramine hydrochloride
      D08071 Imipramine pamoate
    DG00929 Clomipramine
      D07727 Clomipramine
      D00811 Clomipramine hydrochloride
    DG00934 Amitriptyline
      D07448 Amitriptyline
      D00809 Amitriptyline hydrochloride
    DG00943 Citalopram
      D07704 Citalopram
      D00822 Citalopram hydrobromide
      D07705 Citalopram hydrochloride
    DG00945 Sertraline
      D02360 Sertraline
      D00825 Sertraline hydrochloride
    DG00947 Escitalopram
      D07913 Escitalopram
      D02567 Escitalopram oxalate
    DG00951 Mianserin
      D08216 Mianserin
      D01358 Mianserin hydrochloride
    DG00952 Trazodone
      D08626 Trazodone
      D00820 Trazodone hydrochloride
    DG02838 Mirtazapine
      D00563 Mirtazapine
      D11056 Mirtazapine hydrate
    DG00959 Venlafaxine
      D08670 Venlafaxine
      D00821 Venlafaxine hydrochloride
      D12403 Venlafaxine besylate monohydrate
    D04314 Gepirone hydrochloride
    DG00963 Desvenlafaxine
      D07793 Desvenlafaxine
      D02570 Desvenlafaxine succinate
      D11619 Desvenlafaxine succinate anhydrous
    DG00964 Vilazodone
      D09698 Vilazodone
      D09699 Vilazodone hydrochloride
    DG00965 Vortioxetine
      D10184 Vortioxetine
      D10185 Vortioxetine hydrobromide
      D12544 Vortioxetine hemihydrobromide
    D11793 Zuranolone
    D01832 Modafinil
    D03215 Armodafinil
    DG00983 Donepezil
      D07869 Donepezil
      D00670 Donepezil hydrochloride
    DG00985 Galantamine
      D04292 Galantamine
      D02173 Galantamine hydrobromide
    DG00993 Cevimeline
      D07667 Cevimeline
      D00661 Cevimeline hydrochloride
    DG00999 Methadone
      D08195 Methadone
      D02102 Methadone hydrochloride
    DG01000 Levacetylmethadol
      D04716 Levomethadyl acetate
      D00840 Levomethadyl acetate hydrochloride
    D08575 Tetrabenazine
    DG03021 Pitolisant
      D10749 Pitolisant
      D11490 Pitolisant hydrochloride
    DG02115 Valbenazine
      D10675 Valbenazine
      D10999 Valbenazine tosylate
    DG01015 Hydroxychloroquine
      D08050 Hydroxychloroquine
      D02114 Hydroxychloroquine sulfate
    DG01019 Quinine
      D08460 Quinine
      D01663 Quinine ethylcarbonate
      D02261 Quinine hydrochloride hydrate
      D02262 Quinine sulfate
      D05681 Quinine ascorbate
      D08461 Quinine dihydrochloride
    D11252 Fexinidazole
    D00471 Praziquantel
    DG01040 Flunisolide
      C07005 Flunisolide
      D00324 Flunisolide
      D04214 Flunisolide acetate
    D01703 Ciclesonide
    D08699 Salmeterol xinafoate and fluticasone propionate
    DG01051 Salmeterol
      D05792 Salmeterol
      D00687 Salmeterol xinafoate
    DG01055 Procaterol
      D08424 Procaterol
      D02404 Procaterol hydrochloride
      D05366 Procaterol hydrochloride hydrate
    DG01057 Indacaterol
      D09318 Indacaterol
      D09319 Indacaterol maleate
      D11009 Indacaterol acetate
    D09595 Budesonide and formoterol fumarate dihydrate
    D10501 Fluticasone furoate and vilanterol trifenatate
    D10506 Fluticasone propionate and formoterol fumarate hydrate
    D10533 Umeclidinium bromide and vilanterol
    D10505 Glycopyrronium bromide and indacaterol maleate
    DG01065 Pranlukast
      D08408 Pranlukast
      D02732 Pranlukast hydrate
    DG01066 Montelukast
      D08229 Montelukast
      D00529 Montelukast sodium
    DG01074 Ethylmorphine
      D07929 Ethylmorphine
      D02205 Ethylmorphine hydrochloride hydrate
    DG01075 Hydrocodone
      D08045 Hydrocodone
      D03725 Hydrocodone bitartrate
      D04461 Hydrocodone polistirex
      D08046 Hydrocodone hydrochloride
    DG01076 Codeine
      C06174 Codeine
      D00195 Codeine
      D02101 Codeine phosphate
      D03579 Codeine polistirex
      D03580 Codeine sulfate
      D07740 Codeine hydrochloride
    D12312 Codeine phosphate and chlorpheniramine maleate
    D04340 Dextromethorphan hydrobromide and potassium cresolsulfonate
    D04313 Dihydrocodeine phosphate, dl-methylephedrine hydrochloride and Chlorpheniramine maleate
    D04447 Betamethasone and d-chlorpheniramine maleate
    D12313 Chlorpheniramine polistirex and codeine polistirex
    DG01108 Levocetirizine
      D07402 Levocetirizine
      D08118 Levocetirizine dihydrochloride
    D00364 Loratadine
    D01478 Ebastine
    DG01118 Rupatadine
      D07407 Rupatadine
      D08497 Rupatadine fumarate
    DG01119 Doxapram
      D07873 Doxapram
      D01872 Doxapram hydrochloride
    DG01135 Dorzolamide
      D07871 Dorzolamide
      D00653 Dorzolamide hydrochloride
    D10512 Brinzolamide and timolol maleate
    D08493 Dorzolamide hydrochloride and timolol maleate
    D06405 Nalfurafine hydrochloride
    DG01307 Rilmazafone
      D08481 Rilmazafone
      D01564 Rilmazafone hydrochloride hydrate
    DG01333 Sarpogrelate
      D08508 Sarpogrelate
      D01624 Sarpogrelate hydrochloride
    DG01430 Paclitaxel
      D00491 Paclitaxel
      D05333 Paclitaxel poliglumex
    DG03177 Imlunestrant
      D12216 Imlunestrant
      D12217 Imlunestrant tosylate
    DG03257 Orforglipron
      D12536 Orforglipron
      D12529 Orforglipron calcium
    D01098 Maxacalcitol
    D01145 Azelnidipine
    D01176 Blonanserin
    D01418 Tamibarotene
    D01468 Nemonapride
    D04052 Epinephrine and lidocaine hydrochloride
    D04446 Betamethasone acetate and betamethasone sodium phosphate
    D04813 Lidocaine hydrochloride and epinephrine bitartrate
    D08856 Anamorelin hydrochloride
    D09594 Olmesartan medoxomil and azelnidipine
    D10524 Azilsartan and amlodipine besilate
    D10525 Valsartan and cilnidipine
    D10897 Teneligliptin and canagliflozin
    D11314 Difamilast
    D12611 Vornorexant hydrate
    D12628 Vepdegestrant
    DG03280 Dordaviprone
      D12733 Dordaviprone
      D12734 Dordaviprone hydrochloride
    DG03287 Brensocatib
      D12120 Brensocatib
      D12746 Brensocatib hydrate
    D11628 Benzhydrocodone and acetaminophen
    D11656 Azelastine hydrochloride and fluticasone propionate
    D11706 Omeprazole and sodium bicarbonate
    D11851 Butalbital, acetaminophen, caffeine and codeine phosphate
    D11860 Butalbital, aspirin, caffeine and codeine
    D12130 Drospirenone, ethinyl estradiol and levomefolate calcium
    D12497 Drospirenone and estradiol
    D12756 Vonoprazan and amoxicillin
    D13120 Avutometinib and defactinib
    D13099 Milsaperidone
    DG01850 Benzhydrocodone
      D10612 Benzhydrocodone
      D10692 Benzhydrocodone hydrochloride
    DG01977 Dihydroergotoxine
      D07839 Dihydroergotoxine
      D02268 Ergoloid mesylates
    D01562 Aranidipine
    D01855 Mozavaptane hydrochloride
    D04338 Dihydrocodeine phosphate, ephedrine hydrochloride and ammmonium chloride
    D08697 Platycodon fluidextract, glycyrrhiza extract, plantago herb extract, peony root extract and dihydrocodeine phosphate
    D11553 Lidocaine and tetracaine
    D11616 Aspirin and omeprazole
  DG00012 Hydrocortisone
    D00088 Hydrocortisone
    D00165 Hydrocortisone acetate
    D00976 Hydrocortisone cypionate
    D00977 Hydrocortisone sodium phosphate
    D00978 Hydrocortisone sodium succinate
    D01442 Hydrocortisone succinate
    D01619 Hydrocortisone butyrate
    D01886 Hydrocortisone probutate
    D02288 Hydrocortisone valerate
    D04467 Hydrocortisone hemisuccinate
    D06876 Hydrocortisone aceponate
    D09796 Hydrocortisone caproate
  D00472 Prednisolone
  D11858 Omeprazole magnesium, amoxicillin and rifabutin
  DG00056 Cisapride
    D00274 Cisapride
    D02092 Cisapride
  DG00063 Dolasetron
    D07867 Dolasetron
    D00725 Dolasetron mesylate
  DG00078 Naloxegol
    D10479 Naloxegol
    D10375 Naloxegol oxalate
  D10865 Bexagliflozin
  D04768 Lonafarnib
  D09017 Ticagrelor
  D00297 Digitoxin
  DG00207 Dronedarone
    D02537 Dronedarone
    D03914 Dronedarone hydrochloride
  DG00247 Ranolazine
    D05700 Ranolazine
    D05701 Ranolazine hydrochloride
  D09572 Riociguat
  D12963 Macitentan and tadalafil
  DG00276 Conivaptan
    D07748 Conivaptan
    D01236 Conivaptan hydrochloride
  DG00326 Lercanidipine
    D08111 Lercanidipine
    D01849 Lercanidipine hydrochloride
  D11776 Sparsentan
  D10711 Pemafibrate
  DG00436 Erythromycin
    D00140 Erythromycin
    D00851 Erythromycin estolate
    D01361 Erythromycin ethylsuccinate
    D02009 Erythromycin lactobionate
    D02184 Erythromycin stearate
    D02523 Erythromycin acistrate
    D02524 Erythromycin gluceptate
    D02525 Erythromycin propionate
    D03098 Berythromycin
    D04054 Erythromycin salnacedin
    D07909 Erythromycin thiocyanate
    D07910 Erythromycin stinoprate
  D10461 Dienogest and estradiol valerate
  D12586 Mifepristone and misoprostol
  D12137 Elagolix, estradiol and norethisterone
  D01710 Roxithromycin
  D01078 Telithromycin
  D00427 Ritonavir
  DG03269 Ensitrelvir
    D12619 Ensitrelvir
    D12353 Ensitrelvir fumarate
  DG00662 Delavirdine
    D07782 Delavirdine
    D00895 Delavirdine mesylate
  DG00663 Rilpivirine
    D09720 Rilpivirine
    D09958 Rilpivirine hydrochloride
  D10624 Doravirine
  DG01246 Simeprevir
    D10081 Simeprevir
    D10469 Simeprevir sodium
  D10093 Asunaprevir
  D10625 Elbasvir
  DG03051 Grazoprevir
    D11565 Grazoprevir
    D10639 Grazoprevir
  D10582 Dasabuvir, ombitasvir, paritaprevir and ritonavir
  D10882 Daclatasvir, asunaprevir and beclabuvir
  D11521 Lamivudine, nevirapine and zidovudine
  D10571 Rilpivirine hydrochloride, tenofovir disoproxil fumarate and emtricitabine
  D10756 Elvitegravir, cobicistat, emtricitabine and tenofovir disoproxil
  D02498 Lopinavir and ritonavir
  D10832 Darunavir and cobicistat
  D10835 Emtricitabine and tenofovir alafenamide
  D10755 Elvitegravir, cobicistat, emtricitabine and tenofovir alafenamide
  D10836 Emtricitabine, rilpivirine and tenofovir alafenamide
  D11282 Dolutegravir sodium and rilpivirine hydrochloride
  D11382 Darunavir, cobicistat, emtricitabine and tenofovir alafenamide
  D11396 Doravirine, lamivudine and tenofovir disoproxil
  D10564 Amenamevir
  DG03165 Lenacapavir
    D12161 Lenacapavir
    D12162 Lenacapavir sodium
  DG00690 Vincristine
    D08679 Vincristine
    D02197 Vincristine sulfate
  DG00691 Vindesine
    D06304 Vindesine
    D01769 Vindesine sulfate
  DG00695 Cabazitaxel
    D09755 Cabazitaxel
    D10452 Cabazitaxel acetonate
  DG00722 Ponatinib
    D09950 Ponatinib
    D09951 Ponatinib hydrochloride
  D10766 Osimertinib mesylate
  DG03148 Mobocertinib
    D12001 Mobocertinib
    D11969 Mobocertinib succinate
  D10551 Ceritinib
  D11012 Lorlatinib
  D10688 Abemaciclib
  DG03240 Tucatinib
    D11141 Tucatinib
    D12442 Tucatinib ethanolate
  DG03348 Sevabertinib
    D13098 Sevabertinib
    D13116 Sevabertinib hydrate
  D11977 Fruquintinib
  D10223 Ibrutinib
  DG03089 Acalabrutinib
    D10893 Acalabrutinib
    D11720 Acalabrutinib maleate
    D12704 Acalabrutinib maleate hydrate
  D11422 Zanubrutinib
  D10560 Idelalisib
  DG01926 Copanlisib
    D10867 Copanlisib
    D10797 Copanlisib hydrochloride
    D10798 Copanlisib hydrochloride hydrate
  DG01362 Lenvatinib
    D09919 Lenvatinib
    D09920 Lenvatinib mesylate
  DG01364 Quizartinib
    D09955 Quizartinib
    D09956 Quizartinib dihydrochloride
  DG02923 Larotrectinib
    D11137 Larotrectinib
    D11138 Larotrectinib sulfate
  D11371 Capivasertib
  D10761 Polatuzumab vedotin
  D06637 Romidepsin
  DG01854 Sonidegib
    D10119 Sonidegib
    D10729 Sonidegib phosphate
  D09730 Olaparib
  DG03113 Vorasidenib
    D11834 Vorasidenib
    D11835 Vorasidenib citrate
  D12055 Sotorasib
  D12975 Nerandomilast
  DG00778 Dantrolene
    D02347 Dantrolene
    D02274 Dantrolene sodium
  D03844 Phenytoin, phenobarbital and caffeine and sodium benzoate
  D00538 Zonisamide
  DG01901 Perampanel
    D08964 Perampanel
    D10780 Perampanel hydrate
  D00225 Alprazolam
  D02615 Chlorpromazine hydrochloride, promethazine hydrochloride and phenobarbital
  D00311 Estazolam
  D10082 Suvorexant
  DG03119 Daridorexant
    D11886 Daridorexant
    D11887 Daridorexant hydrochloride
  D10964 Omaveloxolone
  DG01020 Mefloquine
    D04895 Mefloquine
    D00831 Mefloquine hydrochloride
  D02484 Artemether and lumefantrine
  DG01098 Dexchlorpheniramine
    D07803 Dexchlorpheniramine
    D00668 Dexchlorpheniramine maleate
  D00234 Astemizole
  D00521 Terfenadine
  D11700 Elexacaftor, ivacaftor and tezacaftor
  D13024 Vanzacaftor, tezacaftor and deutivacaftor
  D09881 Cobicistat
  DG01840 Isavuconazonium
    D10644 Isavuconazonium
    D10643 Isavuconazonium sulfate
  DG02877 Colforsin
    D03584 Colforsin
    D01697 Colforsin daropate hydrochloride
  DG03226 Taletrectinib
    D12363 Taletrectinib
    D12364 Taletrectinib adipate
  D03009 Atrasentan hydrochloride
  D10892 Esaxerenone
  D11336 Relacorilant
  D12308 Pivekimab sunirine
  D13246 Doravirine and islatravir
  DG01860 Temsavir
    D10734 Temsavir
    D10707 Fostemsavir
    D10708 Fostemsavir tromethamine
  DG02996 Ensartinib
    D11346 Ensartinib
    D11356 Ensartinib hydrochloride
  D11873 Rilzabrutinib
  D12419 Ziftomenib
  D12860 Suzetrigine
  D11966 Cabotegravir and rilpivirine
  D01425 Lopinavir
  D05152 Netupitant
  D09987 Vaniprevir
  D12506 Sunvozertinib
  D12253 Aficamten
DG02925 CYP3A5 substrate
  DG03072 Tenapanor
    D11652 Tenapanor
    D11653 Tenapanor hydrochloride
  DG00103 Fenfluramine
    D07945 Fenfluramine
    D04148 Fenfluramine hydrochloride
  D10263 Metformin hydrochloride and saxagliptin hydrochloride
  DG00119 Saxagliptin
    D08996 Saxagliptin
    D09753 Saxagliptin hydrate
    D10262 Saxagliptin hydrochloride
  D03213 Apixaban
  DG00250 Guanfacine
    D08031 Guanfacine
    D00606 Guanfacine hydrochloride
  D10932 Etripamil
  D11046 Delgocitinib
  DG00478 Oxybutynin
    D00465 Oxybutynin
    D00722 Oxybutynin chloride
  D11389 Dutasteride and tamsulosin
  D03820 Dutasteride
  D11000 Vamorolone
  D10745 Ombitasvir, paritaprevir and ritonavir
  D09731 Crizotinib
  DG01414 Selumetinib
    D09666 Selumetinib
    D10024 Selumetinib sulfate
  DG00715 Lapatinib
    D08108 Lapatinib
    D04024 Lapatinib ditosylate
  D03218 Axitinib
  DG00837 Naratriptan
    D08255 Naratriptan
    D00674 Naratriptan hydrochloride
  D11150 Cenobamate
  D04300 Ganaxolone
  D04641 Istradefylline
  D08969 Pimavanserin tartrate
  D11022 Lemborexant
  DG00965 Vortioxetine
    D10184 Vortioxetine
    D10185 Vortioxetine hydrobromide
    D12544 Vortioxetine hemihydrobromide
  D03215 Armodafinil
  DG02115 Valbenazine
    D10675 Valbenazine
    D10999 Valbenazine tosylate
  DG01119 Doxapram
    D07873 Doxapram
    D01872 Doxapram hydrochloride
  DG03280 Dordaviprone
    D12733 Dordaviprone
    D12734 Dordaviprone hydrochloride
  D12756 Vonoprazan and amoxicillin
DG03121 CYP3A7 substrate
  D11406 Risdiplam
DG02978 CYP4A11 substrate
  D10476 Lusutrombopag
  D09978 Tofogliflozin
DG02980 CYP4F2 substrate
  D10547 Brincidofovir
  DG00741 Fingolimod
    D10001 Fingolimod
    D04187 Fingolimod hydrochloride
    D12549 Fingolimod lauryl sulfate
  DG03224 Zilucoplan
    D12357 Zilucoplan
    D12356 Zilucoplan sodium
DG02979 CYP4F3 substrate
  D09978 Tofogliflozin
DG02982 CYP24A1 substrate
  D00122 Calcifediol
DG02981 CYP27B1 substrate
  D00122 Calcifediol
DG02974 ACHE substrate
  DG01133 Acetylcholine
    C01996 Acetylcholine
    D00999 Acetylcholine chloride
DG02983 ADA substrate
  D05134 Nelarabine
DG02953 AOX1 substrate
  D09537 Favipiravir
  DG02081 Capmatinib
    D10696 Capmatinib
    D10891 Capmatinib hydrochloride
  D00530 Zaleplon
  DG00947 Escitalopram
    D07913 Escitalopram
    D02567 Escitalopram oxalate
DG02973 BCHE substrate
  D08837 Aclidinium bromide
DG02972 CBR substrate
  DG03379 CBR1 substrate
    D12789 Baxdrostat
  D08575 Tetrabenazine
DG02970 CES substrate
  DG03241 CES1 substrate
    DG01991 Filgotinib
      D10871 Filgotinib
      D10872 Filgotinib hydrochloride
      D11106 Filgotinib maleate
    DG02831 Omidenepag
      D10965 Omidenepag
      D10966 Omidenepag isopropyl
  DG03192 CES2 substrate
    DG01991 Filgotinib
      D10871 Filgotinib
      D10872 Filgotinib hydrochloride
      D11106 Filgotinib maleate
    D11817 Deucravacitinib
  D00626 Candesartan cilexetil
  DG00726 Irinotecan
    D08086 Irinotecan
    D01061 Irinotecan hydrochloride
    D10642 Irinotecan sucrosofate
  D11675 Mirdametinib
  D05775 Rufinamide
  DG01307 Rilmazafone
    D08481 Rilmazafone
    D01564 Rilmazafone hydrochloride hydrate
DG01592 COMT substrate
  DG00013 Epinephrine
    D00095 Epinephrine
    D00996 Epinephrine hydrochloride
    D02149 Epinephrine bitartrate
  DG00211 Isoprenaline
    D08090 Isoprenaline
    D01390 Isoproterenol hydrochloride
    D02066 Isoproterenol sulfate
    D02150 l-Isoprenaline hydrochloride
  DG00212 Norepinephrine
    D00076 Noradrenaline
    D05206 Norepinephrine bitartrate
    D08284 Norepinephrine hydrochoride
    D09794 Norepinephrine hydrochloride
  DG00213 Dopamine
    D07870 Dopamine
    D00633 Dopamine hydrochloride
  D12494 Foslevodopa and foscarbidopa
DG03250 DDC substrate
  D12494 Foslevodopa and foscarbidopa
DG02984 DPYD substrate
  DG00687 Fluorouracil
    D00584 Fluorouracil
    D07974 Fluorouracil sodium salt
DG03306 FMO substrate
  DG03191 FMO1 substrate
    DG01395 Itopride
      D08094 Itopride
      D02729 Itopride hydrochloride
    DG01283 Teneligliptin
      D08616 Teneligliptin
      D09756 Teneligliptin hydrobromide hydrate
      D11968 Teneligliptin hydrobromide
    D11406 Risdiplam
    D10897 Teneligliptin and canagliflozin
  DG02950 FMO3 substrate
    DG01395 Itopride
      D08094 Itopride
      D02729 Itopride hydrochloride
    DG01283 Teneligliptin
      D08616 Teneligliptin
      D09756 Teneligliptin hydrobromide hydrate
      D11968 Teneligliptin hydrobromide
    DG00714 Dasatinib
      D03658 Dasatinib
      D06414 Dasatinib
      D12609 Dasatinib laurylsulfate
    DG02968 Fedratinib
      D10630 Fedratinib
      D11296 Fedratinib hydrochloride
    D11406 Risdiplam
    DG00839 Almotriptan
      D02824 Almotriptan
      D02825 Almotriptan malate
    D10897 Teneligliptin and canagliflozin
  DG02303 Neratinib
    D08950 Neratinib
    D10898 Neratinib maleate
DG02917 MAO substrate
  DG03178 MAOA substrate
    DG00836 Sumatriptan
      D00451 Sumatriptan
      D00676 Sumatriptan succinate
    D00415 Zolmitriptan
    DG00839 Almotriptan
      D02824 Almotriptan
      D02825 Almotriptan malate
    DG01260 Safinamide
      D10158 Safinamide
      D10191 Safinamide mesylate
  DG03179 MAOB substrate
    DG00213 Dopamine
      D07870 Dopamine
      D00633 Dopamine hydrochloride
  DG00013 Epinephrine
    D00095 Epinephrine
    D00996 Epinephrine hydrochloride
    D02149 Epinephrine bitartrate
  DG00212 Norepinephrine
    D00076 Noradrenaline
    D05206 Norepinephrine bitartrate
    D08284 Norepinephrine hydrochoride
    D09794 Norepinephrine hydrochloride
  DG00947 Escitalopram
    D07913 Escitalopram
    D02567 Escitalopram oxalate
DG02928 NAT substrate
  DG00193 Procainamide
    D08421 Procainamide
    D00477 Procainamide hydrochloride
  DG00261 Hydralazine
    D08044 Hydralazine
    D01302 Hydralazine hydrochloride
    D04458 Hydralazine polistirex
  DG02003 Amifampridine
    D10228 Amifampridine
    D10689 Amifampridine phosphate
  D01146 Iguratimod
DG03304 NPL substrate
  DG02580 Aceneuramic acid
    D11016 Aceneuramic acid
    D09855 Sodium aceneuramate
DG03291 SULT1A3 substrate
  D12757 Albuterol and budesonide
DG02924 UGT substrate
  DG03183 UGT1A1 substrate
    D11051 Vericiguat
    DG03143 Acoramidis
      D11972 Acoramidis
      D11973 Acoramidis hydrochloride
    D11441 Aprocitentan
    D01966 Ezetimibe
    DG00666 Raltegravir
      D06676 Raltegravir
      D07133 Raltegravir potassium
    DG00667 Dolutegravir
      D10066 Dolutegravir
      D10113 Dolutegravir sodium
    DG01628 Cabotegravir
      D10548 Cabotegravir
      D10549 Cabotegravir sodium
    D10600 Dolutegravir, abacavir and lamivudine
    D11282 Dolutegravir sodium and rilpivirine hydrochloride
    DG03049 Tecovirimat
      D09390 Tecovirimat
      D11557 Tecovirimat hydrate
    DG03165 Lenacapavir
      D12161 Lenacapavir
      D12162 Lenacapavir sodium
    DG00726 Irinotecan
      D08086 Irinotecan
      D01061 Irinotecan hydrochloride
      D10642 Irinotecan sucrosofate
    DG01414 Selumetinib
      D09666 Selumetinib
      D10024 Selumetinib sulfate
    D10985 Sacituzumab govitecan
    D08870 Belinostat
    DG01058 Olodaterol
      D10145 Olodaterol
      D10020 Olodaterol hydrochloride
    D03669 Deferasirox
    DG03177 Imlunestrant
      D12216 Imlunestrant
      D12217 Imlunestrant tosylate
    D11966 Cabotegravir and rilpivirine
  DG03184 UGT1A3 substrate
    D10459 Empagliflozin
    D09994 Selexipag
    D01966 Ezetimibe
    D11000 Vamorolone
    DG01414 Selumetinib
      D09666 Selumetinib
      D10024 Selumetinib sulfate
    D03669 Deferasirox
    DG03177 Imlunestrant
      D12216 Imlunestrant
      D12217 Imlunestrant tosylate
  DG03182 UGT1A4 substrate
    D06273 Imidafenacin
    DG03049 Tecovirimat
      D09390 Tecovirimat
      D11557 Tecovirimat hydrate
    D10560 Idelalisib
    DG02960 Pexidartinib
      D11270 Pexidartinib
      D11271 Pexidartinib hydrochloride
    D00354 Lamotrigine
  DG03335 UGT1A6 substrate
    D11675 Mirdametinib
  DG03185 UGT1A7 substrate
    D10915 Cannabidiol
    DG01058 Olodaterol
      D10145 Olodaterol
      D10020 Olodaterol hydrochloride
  DG03186 UGT1A8 substrate
    D10459 Empagliflozin
    DG03177 Imlunestrant
      D12216 Imlunestrant
      D12217 Imlunestrant tosylate
  DG03188 UGT1A9 substrate
    D11066 Ertugliflozin and sitagliptin
    DG00122 Dapagliflozin
      D08897 Dapagliflozin
      D09763 Dapagliflozin propanediol
    D09592 Canagliflozin
    D10459 Empagliflozin
    DG02836 Ertugliflozin
      D10313 Ertugliflozin
      D11043 Ertugliflozin pidolate
    D10669 Sotagliflozin
    D10865 Bexagliflozin
    D10593 Roxadustat
    D11051 Vericiguat
    DG03143 Acoramidis
      D11972 Acoramidis
      D11973 Acoramidis hydrochloride
    DG01628 Cabotegravir
      D10548 Cabotegravir
      D10549 Cabotegravir sodium
    DG00720 Regorafenib
      D10138 Regorafenib
      D10137 Regorafenib hydrate
    D11817 Deucravacitinib
    D10915 Cannabidiol
    DG00956 Viloxazine
      D08673 Viloxazine
      D02572 Viloxazine hydrochloride
    DG01058 Olodaterol
      D10145 Olodaterol
      D10020 Olodaterol hydrochloride
    DG03177 Imlunestrant
      D12216 Imlunestrant
      D12217 Imlunestrant tosylate
    D10897 Teneligliptin and canagliflozin
    D11966 Cabotegravir and rilpivirine
  DG03189 UGT2B4 substrate
    D09592 Canagliflozin
    DG00814 Dihydrocodeine
      D07831 Dihydrocodeine
      D01481 Dihydrocodeine phosphate
      D03825 Dihydrocodeine bitartrate
      D07832 Dihydrocodeine thiocyanate
    D08695 dl-Methylephedrine hydrochloride, dihydrocodeine phosphate, diprophylline, diphenhydramine salicylate, acetaminophen and bromovalerylurea
    D11150 Cenobamate
    DG01076 Codeine
      C06174 Codeine
      D00195 Codeine
      D02101 Codeine phosphate
      D03579 Codeine polistirex
      D03580 Codeine sulfate
      D07740 Codeine hydrochloride
    D12312 Codeine phosphate and chlorpheniramine maleate
    D12313 Chlorpheniramine polistirex and codeine polistirex
    D04313 Dihydrocodeine phosphate, dl-methylephedrine hydrochloride and Chlorpheniramine maleate
    D10897 Teneligliptin and canagliflozin
    D04338 Dihydrocodeine phosphate, ephedrine hydrochloride and ammmonium chloride
    D08697 Platycodon fluidextract, glycyrrhiza extract, plantago herb extract, peony root extract and dihydrocodeine phosphate
    D11860 Butalbital, aspirin, caffeine and codeine
    D11851 Butalbital, acetaminophen, caffeine and codeine phosphate
  DG03190 UGT2B7 substrate
    D11066 Ertugliflozin and sitagliptin
    D10459 Empagliflozin
    DG02836 Ertugliflozin
      D10313 Ertugliflozin
      D11043 Ertugliflozin pidolate
    DG01248 Ipragliflozin
      D10196 Ipragliflozin
      D10200 Ipragliflozin L-proline
    D09994 Selexipag
    DG03143 Acoramidis
      D11972 Acoramidis
      D11973 Acoramidis hydrochloride
    D11441 Aprocitentan
    D12047 Drospirenone and estetrol
    D11000 Vamorolone
    DG03004 Asciminib
      D11403 Asciminib
      D11404 Asciminib hydrochloride
    D11675 Mirdametinib
    DG00814 Dihydrocodeine
      D07831 Dihydrocodeine
      D01481 Dihydrocodeine phosphate
      D03825 Dihydrocodeine bitartrate
      D07832 Dihydrocodeine thiocyanate
    D08695 dl-Methylephedrine hydrochloride, dihydrocodeine phosphate, diprophylline, diphenhydramine salicylate, acetaminophen and bromovalerylurea
    D10915 Cannabidiol
    D11150 Cenobamate
    D00365 Lorazepam
    DG01058 Olodaterol
      D10145 Olodaterol
      D10020 Olodaterol hydrochloride
    DG01076 Codeine
      C06174 Codeine
      D00195 Codeine
      D02101 Codeine phosphate
      D03579 Codeine polistirex
      D03580 Codeine sulfate
      D07740 Codeine hydrochloride
    D12312 Codeine phosphate and chlorpheniramine maleate
    D12313 Chlorpheniramine polistirex and codeine polistirex
    D04313 Dihydrocodeine phosphate, dl-methylephedrine hydrochloride and Chlorpheniramine maleate
    D11064 Sitagliptin and ipragliflozin
    D04338 Dihydrocodeine phosphate, ephedrine hydrochloride and ammmonium chloride
    D08697 Platycodon fluidextract, glycyrrhiza extract, plantago herb extract, peony root extract and dihydrocodeine phosphate
    D11860 Butalbital, aspirin, caffeine and codeine
    D11851 Butalbital, acetaminophen, caffeine and codeine phosphate
  DG03187 UGT2B15 substrate
    D01966 Ezetimibe
    D00365 Lorazepam
    DG00956 Viloxazine
      D08673 Viloxazine
      D02572 Viloxazine hydrochloride
  DG03181 UGT2B17 substrate
    D11000 Vamorolone
    DG03004 Asciminib
      D11403 Asciminib
      D11404 Asciminib hydrochloride
    D11954 Belzutifan
  DG00081 Tegaserod
    D06056 Tegaserod
    D02730 Tegaserod maleate
  D01854 Mitiglinide calcium hydrate
  DG00229 Milrinone
    D00417 Milrinone
    D02085 Milrinone lactate
  DG00339 Benazepril
    D07499 Benazepril
    D00620 Benazepril hydrochloride
  D00627 Telmisartan
  D10480 Irbesartan and trichlormethiazide
  D09219 Telmisartan and hydrochlorothiazide
  D10805 Telmisartan, amlodipine and hydrochlorothiazide
  D09743 Telmisartan and amlodipine besilate
  DG01548 Fenofibrate
    D00565 Fenofibrate
    D08890 Choline fenofibrate
  D01965 Silodosin
  D12137 Elagolix, estradiol and norethisterone
  DG02839 Osilodrostat
    D11061 Osilodrostat
    D11062 Osilodrostat phosphate
  D11521 Lamivudine, nevirapine and zidovudine
  DG00714 Dasatinib
    D03658 Dasatinib
    D06414 Dasatinib
    D12609 Dasatinib laurylsulfate
  DG01374 Nintedanib
    D10481 Nintedanib
    D10396 Nintedanib esylate
  D06320 Vorinostat
  D12975 Nerandomilast
  D11222 Selinexor
  DG02444 Etrasimod
    D10930 Etrasimod
    D10931 Etrasimod arginine
  DG01829 Esketamine
    D07283 Esketamine
    D10627 Esketamine hydrochloride
  DG00810 Morphine
    D08233 Morphine
    D00842 Morphine sulfate
    D02271 Morphine hydrochloride hydrate
    D08234 Morphine tartrate
  DG00811 Hydromorphone
    D08047 Hydromorphone
    D00839 Hydromorphone hydrochloride
  DG00826 Tapentadol
    D06007 Tapentadol
    D10199 Tapentadol hydrochloride
  DG00963 Desvenlafaxine
    D07793 Desvenlafaxine
    D02570 Desvenlafaxine succinate
    D11619 Desvenlafaxine succinate anhydrous
  DG01052 Formoterol
    D07990 Formoterol
    D01373 Formoterol fumarate
    D05277 Formoterol fumarate hydrate
  D09595 Budesonide and formoterol fumarate dihydrate
  D10506 Fluticasone propionate and formoterol fumarate hydrate
  D11857 Aclidinium bromide and formoterol fumarate
  D10744 Tiotropium and olodaterol
  D03009 Atrasentan hydrochloride
  D11520 Ezetimibe and rosuvastatin
DG02975 XDH substrate
  D09537 Favipiravir

Metabolizing enzyme inhibitor:
DG01634 CYP1A2 inhibitor
  D00318 Famotidine
  DG00156 Ticlopidine
    D08594 Ticlopidine
    D01028 Ticlopidine hydrochloride
  DG00328 Mibefradil
    D08217 Mibefradil
    D05024 Mibefradil dihydrochloride
  DG00617 Ciprofloxacin
    D00186 Ciprofloxacin
    D02216 Ciprofloxacin hydrochloride
    D07702 Ciprofloxacin lactate
    D10822 Ciprofloxacin hydrate
  DG00619 Enoxacin
    D00310 Enoxacin
    D05461 Enoxacin hydrate
  DG00620 Norfloxacin
    D00210 Norfloxacin
    D08287 Norfloxacin nicotinate
  DG00629 Pazufloxacin
    D01153 Pazufloxacin
    D05382 Pazufloxacin mesilate
  DG00631 Pipemidic acid
    D08379 Pipemidic acid
    D01531 Pipemidic acid hydrate
  D09996 Vemurafenib
  D00960 Anastrozole
  D02748 Peginterferon alfa-2b
  D11970 Ritlecitinib tosylate
  DG00779 Allopurinol
    D00224 Allopurinol
    D07564 Allopurinol sodium
  D05928 Stiripentol
  DG00946 Fluvoxamine
    D07984 Fluvoxamine
    D00824 Fluvoxamine maleate
  D00131 Disulfiram
  DG01041 Phenylpropanolamine
    D08368 Phenylpropanolamine
    D01224 Phenylpropanolamine hydrochloride
    D05466 Phenylpropanolamine polistirex
  DG01156 Methylthioninium chloride
    C00220 Methylene blue
    D02312 Methylene blue
    D10537 Methylthioninium chloride hydrate
  D00707 Fomepizole
  D03669 Deferasirox
DG01525 CYP2A6 inhibitor
  D00139 Methoxsalen
  D00964 Letrozole
  D00707 Fomepizole
DG02892 CYP2B6 inhibitor
  DG00156 Ticlopidine
    D08594 Ticlopidine
    D01028 Ticlopidine hydrochloride
  D00583 Thiotepa
  D01980 Luliconazole
  D09731 Crizotinib
  DG01156 Methylthioninium chloride
    C00220 Methylene blue
    D02312 Methylene blue
    D10537 Methylthioninium chloride hydrate
DG01641 CYP2C8 inhibitor
  DG00155 Clopidogrel
    D07729 Clopidogrel
    D00769 Clopidogrel bisulfate
    D10823 Clopidogrel hydrochloride
    D10824 Clopidogrel besilate
  D10513 Clopidogrel sulfate and aspirin
  D00334 Gemfibrozil
  D01980 Luliconazole
  DG03061 Linzagolix
    D11608 Linzagolix
    D11609 Linzagolix choline
  DG00595 Trimethoprim
    D00145 Trimethoprim
    D06236 Trimethoprim sulfate
    D08644 Trimethoprim lactate
    D11085 Trimethoprim hydrochloride
  D00285 Co-Trimoxazole
  D10753 Atazanavir and cobicistat
  D09537 Favipiravir
  D12050 Pirtobrutinib
  DG03207 Iptacopan
    D12251 Iptacopan
    D12252 Iptacopan hydrochloride
  D03669 Deferasirox
DG01643 CYP2C9 inhibitor
  DG00004 Miconazole
    D00416 Miconazole
    D00882 Miconazole nitrate
  DG00006 Metronidazole
    D00409 Metronidazole
    D05016 Metronidazole hydrochloride
    D05017 Metronidazole phosphate
    D08214 Metronidazole benzoate
  D09394 Fidaxomicin
  D05177 Nitisinone
  DG00354 Fluvastatin
    D07983 Fluvastatin
    D00892 Fluvastatin sodium
  DG00371 Fluconazole
    D00322 Fluconazole
    D01429 Fosfluconazole
  D01092 Lanoconazole
  D00285 Co-Trimoxazole
  D04112 Etravirine
  D09996 Vemurafenib
  D10551 Ceritinib
  D00960 Anastrozole
  D00749 Leflunomide
  DG00745 Phenylbutazone
    D00510 Phenylbutazone
    D08363 Phenylbutazone calcium
    D08364 Phenylbutazone sodium
  D01056 Benzbromarone
  D05928 Stiripentol
  D10293 Carbidopa, levodopa and entacapone
  D00781 Entacapone
  DG00946 Fluvoxamine
    D07984 Fluvoxamine
    D00824 Fluvoxamine maleate
  D01832 Modafinil
  DG01156 Methylthioninium chloride
    C00220 Methylene blue
    D02312 Methylene blue
    D10537 Methylthioninium chloride hydrate
  D00707 Fomepizole
DG01933 CYP2C19 inhibitor
  D00355 Lansoprazole
  DG03298 Dexlansoprazole
    D08903 Dexlansoprazole
    D12816 Dexlansoprazole sesquihydrate
  D11858 Omeprazole magnesium, amoxicillin and rifabutin
  D09394 Fidaxomicin
  D04768 Lonafarnib
  DG00156 Ticlopidine
    D08594 Ticlopidine
    D01028 Ticlopidine hydrochloride
  DG00371 Fluconazole
    D00322 Fluconazole
    D01429 Fosfluconazole
  D01980 Luliconazole
  D00104 Chloramphenicol
  D02691 Somatropin
  D04112 Etravirine
  D12050 Pirtobrutinib
  D00533 Oxcarbazepine
  DG00848 Eslicarbazepine
    D09215 Eslicarbazepine
    D09612 Eslicarbazepine acetate
  D05928 Stiripentol
  D07299 Lacosamide
  DG00942 Fluoxetine
    D00326 Fluoxetine
    D00823 Fluoxetine hydrochloride
  DG00943 Citalopram
    D07704 Citalopram
    D00822 Citalopram hydrobromide
    D07705 Citalopram hydrochloride
  DG00946 Fluvoxamine
    D07984 Fluvoxamine
    D00824 Fluvoxamine maleate
  D02561 Moclobemide
  D01832 Modafinil
  DG01156 Methylthioninium chloride
    C00220 Methylene blue
    D02312 Methylene blue
